(Glc)2(P)1 (cpd21667) in ModelSEED biochemistry

KEGG G10518

Formed in:
- ATP + CELB <=> ADP + (Glc)2(P)1 (rxn39635)
Consumed in:
- H2O + (Glc)2(P)1 <=> D-Glucose + D-glucose-6-phosphate (rxn39607)